Transport systems of one family in the Transporter Classification Database (Putative transport proteins).

Uncharacterized protein of 234 aas and 6 TMSs.
  Example: UP of Myxococcus xanthus
  Protein: MXAN_RS28440 (Q1D020) - Putative membrane protein - Myxococcus xanthus (strain DK 1622) - 6 TMS

Uncharacterized protein of 235 aas and 6 TMSs.
  Example: UP of Stigmatella aurantiaca
  Protein: WP_075007614 - WP_075007614.1 hypothetical protein - Stigmatella aurantiaca - 6 TMS

Uncharacterized protein of 220 aas and 6 TMSs.
  Example: UP of Anaeromyxobacter sp.
  Protein: WP_012097341.1 - hypothetical protein - Anaeromyxobacter sp. Fw109-5 - 6 TMS

Name of this entry: The Uncharacterized 6 TMS Myxobacterial Protein (MyxoTM) Family (TC 9.B.246).